Caption: This example integrative query incorporates data on genetic associations to disease, Gene Ontology annotations for cellular compartment, protein target information for compounds, pathway data, and protein domain information. Specifically, this query (depicted schematically at right) retrieves genes that are (i) associated with a respiratory system disease, (ii) that encode a membrane-bound protein, and (iii) that sit within the same biochemical pathway as (iv) a second gene encoding a protein with a serine-threonine kinase domain and (v) a known inhibitor, and reports a list of those inhibitors. Aspects related to Disease Ontology in blue; aspects related to biochemistry in red/orange; aspects related to chemistry in green. Properties are shown in italics. Real-time query results can be viewed at https://w.wiki/6pZ.
Paper: Wikidata as a knowledge graph for the life sciences. Andra Waagmeester, et al. eLife. 2020;9:e52614. PMC7077981, F3
Pathway figure: Representative SPARQL query that integrates data from multiple data resources and annotation types
